OR 1958
Rattus norvegicus, Comparative Toxicogenomics Database, MeSH C502618

Effects on cell and tissue processes:
- OR 1958 inhibits the reaction [p-Methoxy-N-methylphenethylamine results in increased histamine secretion mediated by immunoglobulin], in Mast Cells (PMID 15589479)
